Increased, recruitment of inflammatory cells
Key event 1497, AOP-Wiki

Level of organisation: Tissue
Component: process inflammatory response (GO:0006954), object inflammatory cell (CL:0009002), action increased
Component: process macrophage activation (GO:0042116), object macrophage (CL:0000235), action increased
Upstream events: Increased, secretion of proinflammatory mediators; Release, Cytokine; Increased fat mass
Downstream events: Loss of alveolar capillary membrane integrity; Increase, Reactive oxygen species; Hyperinflammation; Increase, Cytotoxicity (epithelial cells); Increased, secretion of proinflammatory mediators; Increase in inflammation
Taxa (evidence): human (high), mouse (high), rats (high)
Life stages: All life stages (high)
Sex: Mixed (high)

Part of:
- Substance interaction with the pulmonary resident cell membrane components leading to pulmonary fibrosis (AOP 173, as key event)
- Frustrated phagocytosis-induced lung cancer (AOP 303, as key event)
- Dysregulated prolonged Toll Like Receptor 9 (TLR9) activation leading to Multi Organ Failure involving Acute Respiratory Distress Syndrome (ARDS) (AOP 377, as key event)
- Decreased fibrinolysis and activated bradykinin system leading to hyperinflammation (AOP 392, as key event)
- Frustrated phagocytosis leads to malignant mesothelioma (AOP 409, as key event)
- Interaction with lung resident cell membrane components leads to lung cancer (AOP 451, as key event)
- Binding of SARS-CoV-2 to ACE2 leads to hyperinflammation (via cell death) (AOP 468, as key event)
- ERa inactivation alters AT expansion and functions and leads to insulin resistance and metabolically unhealthy obesity (AOP 493, as key event)

How it works:
Pro-inflammatory cells originate in bone marrow and are recruited to the site of infection or injury via circulation following specific pro-inflammatory mediator (cytokine and chemokine) signalling. Pro-inflammatory cells are recruited to lungs to clear the invading pathogen or the toxic substance. Monocytes (dendritic cells, macrophages, and neutrophils) are subsets of circulating white blood cells that are involved in the immune responses to pathogen or toxicant stimuli (Kolaczkowska and Kubes, 2013; Kopf et al., 2015). They are derived from the bone marrow. They can differentiate into different macrophage types and dendritic cells. They can be categorised based on their size, the type of cell surface receptors and their ability to differentiate following external or internal stimulus such as increased expression of cytokines. Monocytes participate in tissue healing, clearance of toxic substance or pathogens, and in the initiation of adaptive immunity. Recruited monocytes can also influence pathogenesis (Ingersoll et al., 2011). Sensing or recognition of pathogens and harmful substances results in the recruitment of monocytes to lungs (Shi and Pamer, 2011). Activated immune cells secrete a variety of pro-inflammatory mediators, the purpose of which is to propagate the immune signalling and response, which when not controlled, leads to chronic inflammation, cell death and tissue injury. Thus, Event 1496 and Event 1497 act in a positive feedback loop mechanism and propagate the proinflammatory environment.
Literature evidence for its perturbation:
Macrophages accumulate in bronchoalveolar fluid (BALF) post-exposure to bleomycin (Phan et al., 1980; Smith et al., 1995). Nanomaterial (NM)-induced inflammation is predominantly neutrophilic (Poulsen et al., 2015; Rahman L et al., 2017a; Rahman et al., 2017b; Shvedova et al., 2005). An increased number of neutrophils (Reynolds et al., 1977) is observed in the BALF of patients with idiopathic pulmonary fibrosis. Eosinophils are a type of white blood cells and a type of granulocytes (contain granules and enzymes) that are recruited following exposure to allergens, during allergic reactions such as asthma or during fibrosis (Reynolds et al., 1977). Multi-walled carbon nanotubes (MWCNTs) induce increased eosinophil count in lungs (Købler C et al., 2015). MWCNTs act as allergens and induce lung infiltration of eosinophils and cause airway hypersensitivity (Beamer et al., 2013).
It is important to note that the stressor-induced Event 1495, Event 1496, and Event 1497 are part of the functional changes that we collectively consider as inflammation, and together, they mark the initiation of acute inflammatory phase. Event 1495 and Event 1496 occur at the cellular level. Event 1497 occurs at the tissue level.

How it is measured or detected:
In vivo, recruitment of pro-inflammatory cells is measured using BALF cellularity assay. The fluid lining the lung epithelium is lavaged (BALF) and its composition is assessed as marker of lung immune response to the toxic substances or pathogens. BALF is assessed quantitatively for types of infiltrating cells, levels and types of cytokines and chemokines. Thus, BALF assessment can aid in developing dose-response of a substance, to rank a substances’ potency and to set up no effect level of exposure for the regulatory decision making. For NMs, in vivo BALF assessment is recommended as a mandatory test (discussed in ENV/JM/MONO(2012)40 and also in OECD inhalation test guideline for NMs). Temporal changes in the BALF composition can be prognostic of initiation and progression of lung immune disease (Cho et al., 2010).
In vitro, it is difficult to assess the recruitment of pro-inflammatory cells. Thus, a suit of pro-inflammatory mediators specific to cell types are assessed using the same techniques mentioned above (real-time reverse transcription-polymerase chain reaction [qRT-PCR], enzyme-linked immunosorbent assays [ELISA], immunohistochemistry) in cell culture models, as indicative of recruitment of cells into the lungs. Alternatively, the use of precision cut lung slices can allow for limited assessment of recruitment of tissue resident inflammatory cells, based on the repertoire of cells remaining in the specific slice following harvesting. This method was used to show that there is a histological increase in inflammatory foci following treatment with bleomycin and MWCNTs (Rahman et al., 2020). Finally, more complicated microfluidic lung-on-a-chip devices can be used to assess the migration of select immune cells and fibroblasts toward a simulated epithelium following treatment with a pro-fibrotic compound (He et al., 2017). However, this method is limited to two cell types, and it lacks the reservoirs of immune cells present in the body in vivo.

Taxonomic applicability:
Human, mouse, rat

References:
1. Beamer CA, Girtsman TA, Seaver BP, Finsaas KJ, Migliaccio CT, Perry VK, Rottman JB, Smith DE, Holian A. IL-33 mediates multi-walled carbon nanotube (MWCNT)-induced airway hyper-reactivity via the mobilization of innate helper cells in the lung. Nanotoxicology. 2013 Sep;7(6):1070-81. doi: 10.3109/17435390.2012.702230.
2. Cho WS, Duffin R, Poland CA, Howie SE, MacNee W, Bradley M, Megson IL, Donaldson K. Metal oxide nanoparticles induce unique inflammatory footprints in the lung: important implications for nanoparticle testing. Environ Health Perspect. 2010 Dec;118(12):1699-706. doi: 10.1289/ehp.1002201.
3. He J, Chen W, Deng S, Xie L, Feng J, Geng J, et al. Modeling alveolar injury using microfluidic co-cultures for monitoring bleomycin-induced epithelial/fibroblastic cross-talk disorder. RSC Advances. 2017 7(68):42738-49. doi: 10.1039/C7RA06752F.
4. Ingersoll MA, Platt AM, Potteaux S, Randolph GJ. Monocyte trafficking in acute and chronic inflammation. Trends Immunol. 2011 Oct;32(10):470-7. doi: 10.1016/j.it.2011.05.001.
5. Købler C, Poulsen SS, Saber AT, Jacobsen NR, Wallin H, Yauk CL, Halappanavar S, Vogel U, Qvortrup K, Mølhave K. Time-dependent subcellular distribution and effects of carbon nanotubes in lungs of mice. PLoS One. 2015 Jan 23;10(1):e0116481. doi: 10.1371/journal.pone.0116481.
6. Kolaczkowska E, Kubes P. Neutrophil recruitment and function in health and inflammation. Nat Rev Immunol. 2013 Mar;13(3):159-75. doi: 10.1038/nri3399.
7. Kopf M, Schneider C, Nobs SP. The development and function of lung-resident macrophages and dendritic cells. Nat Immunol. 2015 Jan;16(1):36-44. doi: 10.1038/ni.3052.
8. Phan SH, Thrall RS, Ward PA. Bleomycin-induced pulmonary fibrosis in rats: biochemical demonstration of increased rate of collagen synthesis. Am Rev Respir Dis. 1980 Mar;121(3):501-6. doi: 10.1164/arrd.1980.121.3.501.
9. Poulsen SS, Saber AT, Williams A, Andersen O, Købler C, Atluri R, Pozzebon ME, Mucelli SP, Simion M, Rickerby D, Mortensen A, Jackson P, Kyjovska ZO, Mølhave K, Jacobsen NR, Jensen KA, Yauk CL, Wallin H, Halappanavar S, Vogel U. MWCNTs of different physicochemical properties cause similar inflammatory responses, but differences in transcriptional and histological markers of fibrosis in mouse lungs. Toxicol Appl Pharmacol. 2015 Apr 1;284(1):16-32. doi: 10.1016/j.taap.2014.12.011.
10. Rahman L, Wu D, Johnston M, William A, Halappanavar S. Toxicogenomics analysis of mouse lung responses following exposure to titanium dioxide nanomaterials reveal their disease potential at high doses. Mutagenesis. 2017a Jan;32(1):59-76. doi: 10.1093/mutage/gew048.
11. Rahman L, Jacobsen NR, Aziz SA, Wu D, Williams A, Yauk CL, White P, Wallin H, Vogel U, Halappanavar S. Multi-walled carbon nanotube-induced genotoxic, inflammatory and pro-fibrotic responses in mice: Investigating the mechanisms of pulmonary carcinogenesis. Mutat Res Genet Toxicol Environ Mutagen. 2017b Nov;823:28-44. doi: 10.1016/j.mrgentox.2017.08.005.
12. Rahman L, Williams A, Gelda K, Nikota J, Wu D, Vogel U, Halappanavar S. 21st Century Tools for Nanotoxicology: Transcriptomic Biomarker Panel and Precision-Cut Lung Slice Organ Mimic System for the Assessment of Nanomaterial-Induced Lung Fibrosis. Small. 2020 Sep;16(36):e2000272. doi: 10.1002/smll.202000272.
13. Reynolds HY, Fulmer JD, Kazmierowski JA, Roberts WC, Frank MM, Crystal RG. Analysis of cellular and protein content of broncho-alveolar lavage fluid from patients with idiopathic pulmonary fibrosis and chronic hypersensitivity pneumonitis. J Clin Invest. 1977 Jan;59(1):165-75. doi: 10.1172/JCI108615.
14. Shi C, Pamer EG. Monocyte recruitment during infection and inflammation. Nat Rev Immunol. 2011 Oct 10;11(11):762-74. doi: 10.1038/nri3070.
15. Shvedova AA, Kisin ER, Mercer R, Murray AR, Johnson VJ, Potapovich AI, Tyurina YY, Gorelik O, Arepalli S, Schwegler-Berry D, Hubbs AF, Antonini J, Evans DE, Ku BK, Ramsey D, Maynard A, Kagan VE, Castranova V, Baron P. Unusual inflammatory and fibrogenic pulmonary responses to single-walled carbon nanotubes in mice. Am J Physiol Lung Cell Mol Physiol. 2005 Nov;289(5):L698-708. doi: 10.1152/ajplung.00084.2005.
16. Smith RE, Strieter RM, Zhang K, Phan SH, Standiford TJ, Lukacs NW, Kunkel SL. A role for C-C chemokines in fibrotic lung disease. J Leukoc Biol. 1995 May;57(5):782-7. doi: 10.1002/jlb.57.5.782.